bosutinib
Homo sapiens, Comparative Toxicogenomics Database, MeSH C471992

Bosutinib results in decreased phosphorylation of protein:
- CTNNB1, SRC (PMID 16489032)

Bosutinib results in decreased activity of protein:
- ABL1 (PMID 17114238)

Bosutinib results in decreased expression of protein:
- CCND1 (PMID 16489032)

Bosutinib affects the localization of protein:
- CTNNB1 (PMID 16489032)

Bosutinib results in increased secretion of protein:
- GPT (PMID 29655783)

Bosutinib analog affects the activity of protein:
- TP53 (PMID 35435491)

Interactions in context:
- [SM 164 co-treated with bosutinib] results in decreased expression of CCND1 protein (PMID 22241084)
- bosutinib promotes the reaction [CTNNB1 protein binds to CDH1 protein] (PMID 16489032)
- CTNNB1 protein promotes the reaction [bosutinib results in increased stability of CDH1 protein] (PMID 16489032)
- bosutinib inhibits the reaction [CTNNB1 protein binds to TCF4 protein] (PMID 16489032)
- bosutinib inhibits the reaction [SRC protein results in increased phosphorylation of CTNNB1 protein] (PMID 16489032)
- bosutinib affects the reaction [linsidomine results in increased phosphorylation of MAPK8 protein] (PMID 34519134)
- bosutinib affects the reaction [linsidomine results in increased cleavage of PARP1 protein] (PMID 34519134)
- [bosutinib co-treated with linsidomine] affects the expression of PARP1 protein (PMID 34519134)
- bosutinib inhibits the reaction [SLC16A2 protein results in increased uptake of Triiodothyronine] (PMID 28119167)

Effects on cell and tissue processes:
- bosutinib results in increased activation of cysteine-type endopeptidase activity involved in apoptotic process, in Hepatocytes, Cells, Cultured (PMID 29655783)
- bosutinib results in decreased ATP biosynthetic process, in Hepatocytes, Cells, Cultured (PMID 29655783)
- bosutinib inhibits the reaction [linsidomine results in decreased cellular metabolic process], in Neurons, Cell Line, Tumor (PMID 34519134)
- bosutinib affects the reaction [linsidomine results in increased cysteine-type endopeptidase activity], in Neurons, Cell Line, Tumor (PMID 34519134)
- bosutinib inhibits the reaction [linsidomine results in increased protein poly-ADP-ribosylation], in Neurons, Cell Line, Tumor (PMID 34519134)
- bosutinib results in decreased protein poly-ADP-ribosylation, in Neurons, Cell Line, Tumor (PMID 34519134)
- bosutinib results in decreased thyroid hormone transport, in Madin Darby Canine Kidney Cells (PMID 28119167)
